A glycan

## Properties
- Mass: 3230
- Composition: (Gal)3 (GlcNAc)6 (LFuc)1 (Man)3 (Neu5Ac)3

This glycan is (Gal)3 (GlcNAc)6 (LFuc)1 (Man)3 (Neu5Ac)3.
KEGG glycan G04042

## Cross-references
- CCSD
- GlyTouCan: G51710QD
- JCGGDB: JCGG-STR010656
